A pathway in Bos taurus.

Steps of the pathway (the order is not curated; it follows the arrows of the diagram):
1. PDLIM7 is linked to TRAF6
2. TES1 is linked to (TRAF1, MAP3K14)
3. (TRAF1, MAP3K14) -> P (CHUK)
4. P (CHUK) -> P (RELA, NFKB2)
5. P (RELA, NFKB2) -> (NFKB2, RELA)
6. (NFKB2, RELA) -> (RELA, NFKB1)
7. (RELA, NFKB1) -> TNF:CXCL8:IL6:CCL5:CCL20 complex
8. (TRADD, IRAK1) is linked to TES2
9. (TRADD, IRAK1) is linked to P; P (MAP3K3:TRAF6:2xMAP3K7 complex)
10. P; P (MAP3K3:TRAF6:2xMAP3K7 complex) -> P (IKBKB:CHUK:IKK-gamma:HSP90AA1 complex)
11. P; P (MAP3K3:TRAF6:2xMAP3K7 complex) -> MAPK8
12. P; P (MAP3K3:TRAF6:2xMAP3K7 complex) -> MAPK1
13. P (IKBKB:CHUK:IKK-gamma:HSP90AA1 complex) -> S32-P; S36-P (NFKB1:RELA:BIKBA (NFKBIA) complex)
14. S32-P; S36-P (NFKB1:RELA:BIKBA (NFKBIA) complex) -> U; U; S36-P; S32-P; U (BIKBA (NFKBIA):NFKB1:RELA complex)
15. S32-P; S36-P (NFKB1:RELA:BIKBA (NFKBIA) complex) -> (RELA, NFKB1)
16. U; U; S36-P; S32-P; U (BIKBA (NFKBIA):NFKB1:RELA complex) -> degradation
17. (RELA, NFKB1) -> (RELA, NFKB1)
18. MAPK8 -> (RELA, NFKB1)
19. SFC complex -> U; U; S36-P; S32-P; U (BIKBA (NFKBIA):NFKB1:RELA complex)

Gene products (22): MAP3K3, NFKB2, MAPK8, TNF, RELA, PDLIM7, NFKBIA, CXCL8, TRADD, IL6, IKBKB, TRAF6, CHUK, MAP3K7, NFKB1, IRAK1, TRAF1, CCL5, MAP3K14, CCL20, MAPK1, HSP90AA1

This is the pathway: EBV LMP1 signaling
Bos taurus pathway, WikiPathways WP984
This pathway was inferred from Homo sapiens pathway WP262 with a 88.0% conversion rate.
Classified as: Epstein-Barr virus infection pathway

PDLIM7 (latent membrane protein 1 / LMP1 in Homo sapiens) of the Ebstein-Barr Virus (EBV) elicits its oncogenic effects through the activation of several downstream pathways such as Pi3K/akt, IRF4, and NFkB pathways.

Literature for components:
- CCL20: PMID 18052967, 18089854
References:
- Battaglia F et al. (2008) Hypoxia transcriptionally induces macrophage-inflammatory protein-3alpha/CCL-20 in primary human mononuclear phagocytes through nuclear factor (NF)-kappaB. J Leukoc Biol. PMID 18089854
- Uemura N et al. (2006) TAK1 is a component of the Epstein-Barr virus LMP1 complex and is essential for activation of JNK but not of NF-kappaB. J Biol Chem. PMID 16446357
- Lee JS et al. (2008) Expression and regulation of the CC-chemokine ligand 20 during human tuberculosis. Scand J Immunol. PMID 18052967
- Song YJ et al. (2006) IL-1 receptor-associated kinase 1 is critical for latent membrane protein 1-induced p65/RelA serine 536 phosphorylation and NF-kappaB activation. Proc Natl Acad Sci U S A. PMID 16477006